# The Phosphoethanolamine Transferase (PEAT) Family (TC 9.B.275)

Transporter Classification Database family. Class 9: Incompletely Characterized Transport Systems; subclass 9.B: Putative transport proteins.

The Phosphoethanolamine Transferase (PEAT) Family

E. coli produces chemically modified cellulose that is required for extracellular matrix assembly and biofilm architecture. Solid-state NMR spectroscopy of the intact and insoluble material revealed a zwitterionic phosphoethanolamine modification. Insertioin of the phosphoethanolamine group requires BcsG, a phosphoethanolamine transferase, with biofilm-promoting cyclic diguanylate monophosphate input through a BcsE-BcsF-BcsG transmembrane signaling pathway. The bcsEFG operon is present in many bacteria, including Salmonella species, that also produce the modified cellulose.